7,8-dihydroneopterin triphosphate biosynthesis in Clostridioides difficile (strain 630) (Peptoclostridium difficile)

Class: Cofactor biosynthesis

Sub-pathway: 7,8-dihydroneopterin triphosphate from GTP
Step 1 of 1: GTP cyclohydrolase 1, gene folE (CD630_14490), UniProt Q18BW7, EC 3.5.4.16
  GTP + H2O = 7,8-dihydroneopterin 3'-triphosphate + formate + H(+) [RHEA:17473]
  Evidence for the pathway: by sequence model
